MNXR112979: 7-chloro-L-tryptophan:oxygen oxidoreductase

Reaction: 7-chloro-L-tryptophan (MNXM2206) + O2 (MNXM735438) = H2O2 (MNXM732620) + 3-(7-chloroindol-3-yl)-2-iminopropanoate (MNXM734557)
Mass and charge balanced.
Compounds:
- 7-chloro-L-tryptophan (MNXM2206; chebi:58713), C11H11ClN2O2, charge 0, SMILES [NH3+][C@@H](CC1=CNC2=C1C=CC=C2Cl)C(=O)[O-]
- O2 (MNXM735438; chebi:15379), O2, charge 0, SMILES O=O
- H2O2 (MNXM732620; chebi:16240), H2O2, charge 0, SMILES [H]OO[H]
- 3-(7-chloroindol-3-yl)-2-iminopropanoate (MNXM734557; chebi:59194), C11H9ClN2O2, charge 0, SMILES [NH2+]=C(CC1=CNC2=C1C=CC=C2Cl)C(=O)[O-]
EC numbers: 1.4.3.23 (7-chloro-L-tryptophan oxidase)

The same reaction in each source database:
- KEGG R09560 (7-chloro-L-tryptophan:oxygen oxidoreductase): 7-Chloro-L-tryptophan + Oxygen <=> 2-Imino-3-(7-chloroindol-3-yl)propanoate + Hydrogen peroxide
- MetaCyc RXN-10843: 7-chloro-L-tryptophan + dioxygen => 3-(7-chloroindol-3-yl)-2-iminopropanoate + hydrogen peroxide + H+
- Rhea 27302: 7-chloro-L-tryptophan + O2 = 3-(7-chloroindol-3-yl)-2-iminopropanoate + H2O2
- ModelSEED rxn16404 (7-chloro-L-tryptophan:oxygen oxidoreductase; 7-chloro-L-tryptophan oxidase; R09560; RebO): O2 + 7-Chloro-L-tryptophan = H2O2 + 2-Imino-3-(7-chloroindol-3-yl)propanoate
